RHEA:63764: 1-hexadecanoyl-sn-glycero-3-phosphoethanolamine + 1-hexadecanoyl-sn-glycero-3-phosphocholine = sn-glycero-3-phosphoethanolamine + 1,2-dihexadecanoyl-sn-glycero-3-phosphocholine

Left side:
- 1-hexadecanoyl-sn-glycero-3-phosphoethanolamine [1-hexadecanoyl-sn-glycero-3-phosphoethanolamine zwitterion]: CHEBI:73004; formula C21H44NO7P, charge 0; SMILES CCCCCCCCCCCCCCCC(=O)OC[C@@H](O)COP(=O)([O-])OCC[NH3+]
- 1-hexadecanoyl-sn-glycero-3-phosphocholine: CHEBI:72998; formula C24H50NO7P, charge 0; SMILES CCCCCCCCCCCCCCCC(=O)OC[C@@H](O)COP(=O)([O-])OCC[N+](C)(C)C
Right side:
- sn-glycero-3-phosphoethanolamine [2-ammonioethyl (2R)-2,3-dihydroxypropyl phosphate zwitterion]: CHEBI:143890; formula C5H14NO6P, charge 0; SMILES [NH3+]CCOP(=O)([O-])OC[C@H](O)CO
- 1,2-dihexadecanoyl-sn-glycero-3-phosphocholine: CHEBI:72999; formula C40H80NO8P, charge 0; SMILES CCCCCCCCCCCCCCCC(=O)OC[C@H](COP(=O)([O-])OCC[N+](C)(C)C)OC(=O)CCCCCCCCCCCCCCC
Reaction SMILES (left to right): CCCCCCCCCCCCCCCC(=O)OC[C@@H](O)COP(=O)([O-])OCC[NH3+].CCCCCCCCCCCCCCCC(=O)OC[C@@H](O)COP(=O)([O-])OCC[N+](C)(C)C>>[NH3+]CCOP(=O)([O-])OC[C@H](O)CO.CCCCCCCCCCCCCCCC(=O)OC[C@H](COP(=O)([O-])OCC[N+](C)(C)C)OC(=O)CCCCCCCCCCCCCCC
Status: approved, chemically balanced.

Enzymes curated in Swiss-Prot (2 proteins, 2 organisms):
- Homo sapiens (Human): PLA2G4C, Cytosolic phospholipase A2 gamma (Q9UP65; physiological direction left-to-right; experimental; PMID:19501189)
- Mus musculus (Mouse): Pla2g4c, Cytosolic phospholipase A2 gamma (Q64GA5; physiological direction left-to-right; by similarity)

Literature: PMID:19501189
